Candidate Homo sapiens genes, from OCR of the figure and alias matching: MAK, MMP2, CDC42, HBEGF, RAF1, EGR1, INSR, LDLR, BMP15, FSHR, BMP6

Caption: The pathways related to hypothalamic-pituitary-gonads axis and targets of EIF. The pathway maps of GnRH signaling pathway (A) and ovarian steroidogenesis pathway (B) were constructed using KEGG mapper. The orange colored box represents a predicted target to interact compounds of EIF.
Paper: Effects of estrogen inhibition formula herbal mixture for danazol-induced precocious puberty in female rats: an experimental study with network pharmacology. Seung Chan Park, et al. Integr Med Res. 2021 Sep;10(3):100708. PMC7903350, F5
Pathway figure: Pathways related to hypothalamic-pituitary-gonads axis and targets of EIF
